MNXR136866: acyl-coa dehydrogenase (c18:1(c9))

Reaction: FADH2 (MNXM1105762) + trans,cis-octadec-2,9-enoyl-coa (MNXM13056) = FAD (MNXM1364149) + (9Z)-octadecenoyl-CoA (MNXM1364155)
Not balanced or not checked.
Compounds:
- FADH2 (MNXM1105762; chebi:58307), C27H33N9O15P2, charge -2, SMILES CC1=CC2=C(C=C1C)N(C[C@H](O)[C@H](O)[C@H](O)COP(=O)([O-])OP(=O)([O-])OC[C@H]1O[C@@H](N3C=NC4=C3N=CN=C4N)[C@H](O)[C@@H]1O)C1=C(N2)C(=O)NC(=O)N1
- trans,cis-octadec-2,9-enoyl-coa (MNXM13056; seedM:cpd16631)
- FAD (MNXM1364149; chebi:57692), C27H33N9O15P2, charge 0, SMILES CC1=CC2=C(C=C1C)N(C[C@H](O)[C@H](O)[C@H](O)COP(=O)(O)OP(=O)(O)OC[C@H]1O[C@@H](N3C=NC4=C3N=CN=C4N)[C@H](O)[C@@H]1O)C1=NC(=O)NC(=O)C1=N2
- (9Z)-octadecenoyl-CoA (MNXM1364155; chebi:57387), C39H64N7O17P3S, charge -4, SMILES CCCCCCCC/C=C\CCCCCCCC(=O)SCCNC(=O)CCNC(=O)[C@H](O)C(C)(C)COP(=O)([O-])OP(=O)([O-])OC[C@H]1O[C@@H](N2C=NC3=C2N=CN=C3N)[C@H](O)[C@@H]1OP(=O)([O-])[O-]

The same reaction in each source database:
- ModelSEED rxn12281 (acyl-coa dehydrogenase (c18:1(c9)); C18:1(C9)-COA-DEHYDROGENASE-RXN): FAD + cis-octadec-9-enoyl-coa = FADH2 + trans,cis-octadec-2,9-enoyl-coa
